9alpha-Hydroxyandrosta-1,4-diene-3,17-dione (cpd10606) in ModelSEED biochemistry

formula C19H24O3, charge 0, mass 300.0; SMILES C[C@]12C=CC(=O)C=C1CC[C@H]1[C@@H]3CCC(=O)[C@@]3(C)CC[C@@]12O; InChIKey JCEUDJXAQHPZGL-PLOWYNNNSA-N

Synonyms: 9-hydroxyandrosta-1,4-diene-3,17-dione; 9alpha-hydroxy-1,4-androstadiene-3,17-dione

KEGG C14909; MetaCyc CPD-13680; ChEBI 63641

Formed in:
- NADH + O2 + H+ + Androsta-1,4-diene-3,17-dione => H2O + NAD + 9alpha-Hydroxyandrosta-1,4-diene-3,17-dione (rxn16701, EC 1.14.13.142)
- O2 + 2 H+ + Androsta-1,4-diene-3,17-dione + 2 Reduced-ferredoxins <=> H2O + 9alpha-Hydroxyandrosta-1,4-diene-3,17-dione + 2 Oxidized-ferredoxins (rxn44693)
- O2 + 2 H+ + Androsta-1,4-diene-3,17-dione + 2 reduced [2Fe-2S]-[ferredoxin] <=> H2O + 9alpha-Hydroxyandrosta-1,4-diene-3,17-dione + 2 oxidized [2Fe-2S]-[ferredoxin] (rxn50059)
Consumed in:
- 9alpha-Hydroxyandrosta-1,4-diene-3,17-dione <=> 3-Hydroxy-9,10-secoandrosta-1,3,5(10)-triene-9,17-dione (rxn16723)